Pathway figure: Schematic model delineating a signaling pathway that integrates Fe and P availability cues to regulate chlorophyll accumulation and photosynthesis genes
Paper: Interdependent iron and phosphorus availability controls photosynthesis through retrograde signaling. Hye-In Nam, et al. Nat Commun. 2021;12:7211. PMC8664907, F6

Caption: Fe deficiency (−Fe+P) causes a decrease in the expression of bZIP58 that is central to controlling the transcription of nuclear-encoded photosynthetic genes. P limitation under Fe deficiency (−Fe−P) prevents this downregulation of bZIP58 and induces VTC4. The induction of VTC4 expression requires bZIP58, whose effect could be direct or indirect, represented here by “X”. We propose that induction of VTC4 increases ascorbic acid in the chloroplast mediated by PHT4;4. We hypothesize that the increase of ascorbic acid level prevents ROS accumulation, thus maintaining the expression of bZIP58 and its downstream photosynthesis genes and leading to the “stay-green” phenotype. The figure was created with BioRender.com.
